7-[(3S)-3-Amino-3-carboxypropyl]-4-demethylwyosine in tRNA(Phe) (cpd31256) in ModelSEED biochemistry

formula C27H35N6O22P3R2, charge -4, mass 0.0

KEGG C20652

Formed in:
- S-Adenosyl-L-methionine + 4-Demethylwyosine in tRNA(Phe) <=> H+ + 5-Methylthioadenosine + 7-[(3S)-3-Amino-3-carboxypropyl]-4-demethylwyosine in tRNA(Phe) (rxn40361, EC 2.5.1.114)
Consumed in:
- S-Adenosyl-L-methionine + 7-[(3S)-3-Amino-3-carboxypropyl]-4-demethylwyosine in tRNA(Phe) <=> S-Adenosyl-homocysteine + 7-[(3S)-(3-Amino-3-carboxypropyl)]wyosine in tRNA(Phe) (rxn40282, EC 2.1.1.282)